Text mining of the figure suggests these Homo sapiens genes: CD163, CD14, MYD88, TRAF6

Caption: The impact of a negative regulator on pathogenesis and the development of sepsis, secondary to acute insults. Sepsis is a condition that results from a harmful or damaging host response to infection. The principal mechanism is that LPS is sensed via an LBP–LPS complex and then signaled through the TLR4-MD2 complex. NF-κB plays a central role in regulating the transcription of cytokines, adhesion molecules, and other mediators involved in sepsis. Recently, it has been proposed that anti-inflammatory effect of lots of important regulators during anti-bacterial response resulted from suppression of T-cell proliferation and pro-inflammatory cytokine production most likely due to inhibition of NF-κB/p50 transcription and subsequent reduction of NF-κB activity. These include TIPE2, A20, HSP, CD163, and so on. LPS, lipopolysaccharide; LBP, LPS-binding protein; AP-1, activator protein-1; MD2, myeloid differential protein 2; MyD88, Myeloid differential factor 88; IRAK, interleukin receptor associated kinase; HIF-1α, hypoxia inducible factor-1α; TRAF, TNF receptor associated factor.
Paper: Update on the Immunological Pathway of Negative Regulation in Acute Insults and Sepsis. Ying-yi Luan, et al. J Interferon Cytokine Res. 2012 Jul;32(7):288-298. PMC3390969, FIG. 2
Pathway figure: Impact of a negative regulator on pathogenesis and the development of sepsis, secondary to acute insults
